Pathway: L-threonine biosynthesis
Organism: Yersinia pestis bv. Antiqua (strain Antiqua)

Class: Amino-acid biosynthesis

Sub-pathway: L-threonine from L-aspartate
Step 4 of 5: Homoserine kinase, gene thrB (YPA_4052), UniProt Q1C0K9, EC 2.7.1.39
  L-homoserine + ATP = O-phospho-L-homoserine + ADP + H(+) [RHEA:13985]
  Location: Cytoplasm
  Function: Catalyzes the ATP-dependent phosphorylation of L-homoserine to L-homoserine phosphate.
  Evidence for the pathway: by sequence model
